An enzyme

## Reaction
Hydrolysis of -His10!Leu-, -Ala14!Leu-, -Tyr16!Leu-and -Phe24!Phe- bonds in insulin B chain

The enzyme described above: jararhagin
EC 3.4.24.73
Class: Hydrolases > Acting on peptide bonds (peptidases) > Metalloendopeptidases
Also called: HF2-proteinase; JF1

## Comment
Hemorrhagic endopeptidase from the venom of the jararaca snake (Bothrops jararaca). The 52-kDa enzyme contains a disintegrin domain [3]. In peptidase family M12 (astacin family)

## Orthologs
jararhagin (JG, K20139)

## History
EC 3.4.24.73 created 1996

## References
Mandelbaum FR et al. Some physical and biochemical characteristics of HF2, one of the hemorrhagic factors in the venom of Bothrops jararaca. In: Ohsaka A, Hayashi K, Sawai Y (eds). Animal, Plant and Microbial Toxins. New York: Plenum Press; 1976. p. 111-121.
Assakura MT et al. Comparison of immunological, biochemical and biophysical properties of three hemorrhagic factors isolated from the venom of Bothrops jararaca (jararaca). Toxicon 24:943-6 (1986) PMID:3810664
Paine MJ et al. Purification, cloning, and molecular characterization of a high molecular weight hemorrhagic metalloprotease, jararhagin, from Bothrops jararaca venom. Insights into the disintegrin gene family. J Biol Chem 267:22869-76 (1992) PMID:1385408
